ABCE1: pathway-derived functional interactions
Reactome functional interaction network. Organism: Homo sapiens.

ABCE1 inhibits (-) [inhibition, same complex, shared input] RNASEL.
ABCE1 inhibits (-) [inhibition] FLNA.
ABCE1 is functionally linked, without direction, to [same reaction] PDE12.